# 2-n-Propyl-3-pentenoic acid
KEGG compound C16654
Also called: 3-En-valproic acid; 3-Ene-VPA

## Properties
- Formula: C8H14O2
- Exact mass: 142.0994
- Mol weight: 142.1956

## Reactions
- Valproic acid <=> 2-n-Propyl-3-pentenoic acid (R08337)

## Pathways
- Drug metabolism - cytochrome P450 (map00982)

## Classification
- Lipids > FA  Fatty acyls > FA01 Fatty Acids and Conjugates > FA0102 Branched fatty acids

## Cross-references
- CAS: 72010-19-6
- PubChem: 51090978
- ChEBI: 80640
- LIPIDMAPS: LMFA01030946
- NIKKAJI: J362.529J
